# estrogen-related receptor ERR
KEGG ortholog K08703
Symbol: NR3BN, ERR

[Functional classification]
KEGG Orthology (KO) > Brite Hierarchies > Protein families: genetic information processing > Transcription factors
KEGG Orthology (KO) > Brite Hierarchies > Protein families: signaling and cellular processes > Nuclear receptors
Transcription factors > Eukaryotic type > Zinc finger > Cys4 estrogen receptor-like
Nuclear receptors > 3. Estrogen like > 3B. Estrogen-related receptor

[Genes in model organisms]
Drosophila melanogaster (fruit fly): ERR

[References]
Ostberg T et al. A triple mutant of the Drosophila ERR confers ligand-induced suppression of activity. Biochemistry 42:6427-35 (2003) PMID:12767224
